L-methionine degradation II (MetaCyc pathway; reactions matched in BKMS-react)

- no enzyme assigned; methionine gamma-lyase (EC 4.4.1.11) [Arabidopsis thaliana MGL]: L-Methionine <=> Methanethiol + 2-Aminobut-2-enoate
   note: a part of multi-step reaction (R00654, R08635+R08637)   subsequently R08637; natural substrates
   ids: KEGG R08635; MetaCyc RXN-14301
-  (EC SPONTANEOUS); 1-aminocyclopropane-1-carboxylate deaminase (EC 3.5.99.7) [Arabidopsis thaliana DCD]; threonine ammonia-lyase (EC 4.3.1.19) [Homo sapiens SDS, SDSL; Mus musculus Sds, Sdsl; Saccharomyces cerevisiae S288C CHA1, ILV1; Escherichia coli K-12 ilvA, tdcB; Arabidopsis thaliana OMR1; Bacillus subtilis subsp. subtilis str. 168 ilvA]; cystathionine gamma-lyase (EC 4.4.1.1) [Homo sapiens CTH; Mus musculus Cth; Saccharomyces cerevisiae S288C CYS3; Arabidopsis thaliana DES1; Bacillus subtilis subsp. subtilis str. 168 mccB]; homocysteine desulfhydrase (EC 4.4.1.2) [Homo sapiens CTH; Mus musculus Cth; Bacillus subtilis subsp. subtilis str. 168 mccB]: 2-aminobut-2-enoate = 2-iminobutanoate
   note: natural substrates
   ids: MetaCyc RXN-15121; BRENDA BR50837
- 2-iminobutanoate/2-iminopropanoate deaminase (EC 3.5.99.10) [Homo sapiens RIDA; Mus musculus Rida; Escherichia coli K-12 ridA; Arabidopsis thaliana RIDA; Bacillus subtilis subsp. subtilis str. 168 ridA]; 1-aminocyclopropane-1-carboxylate deaminase (EC 3.5.99.7) [Arabidopsis thaliana DCD]; threonine ammonia-lyase (EC 4.3.1.19) [Homo sapiens SDS, SDSL; Mus musculus Sds, Sdsl; Saccharomyces cerevisiae S288C CHA1, ILV1; Escherichia coli K-12 ilvA, tdcB; Arabidopsis thaliana OMR1; Bacillus subtilis subsp. subtilis str. 168 ilvA]; cystathionine gamma-lyase (EC 4.4.1.1) [Homo sapiens CTH; Mus musculus Cth; Saccharomyces cerevisiae S288C CYS3; Arabidopsis thaliana DES1; Bacillus subtilis subsp. subtilis str. 168 mccB]; homocysteine desulfhydrase (EC 4.4.1.2) [Homo sapiens CTH; Mus musculus Cth; Bacillus subtilis subsp. subtilis str. 168 mccB]: 2-iminobutanoate + H2O = 2-oxobutanoate + NH3
   note: natural substrates
   ids: MetaCyc RXN-15123; BRENDA BR49538
Gene names in square brackets are Swiss-Prot proteins with that EC number.